MNXR142610: 13-HPODE dehydratase

Reaction: (9Z,11E)-(13S)-13-Hydroxyoctadeca-9,11-dienoic acid (MNXM730622) + H2O (WATER) = (9Z,11E)-(13S)-13-Hydroperoxyoctadeca-9,11-dienoic acid (MNXM731159)
Not balanced or not checked.

The same reaction in each source database:
- BiGG 13HPODEDH (13-HPODE dehydratase): H2O H2O + (9Z,11E)-(13S)-13-Hydroxyoctadeca-9,11-dienoic acid = 2 H+ + (9Z,11E)-(13S)-13-Hydroperoxyoctadeca-9,11-dienoic acid
